Scheme of the glycolysis and pentose phosphate pathway and the uniform metabolite labeling after simultaneous incubation of cells with [U-13C]-glucose and CORM-401/iCORM-401
Endogenous Carbon Monoxide Signaling Modulates Mitochondrial Function and Intracellular Glucose Utilization: Impact of the Heme Oxygenase Substrate Hemin. David Stucki, et al. Antioxidants (Basel). 2020 Aug;9(8):652. PMC7465082, F5

Scheme of the glycolysis and pentose phosphate pathway and the uniform metabolite labeling after simultaneous incubation of cells with [U-13C]-glucose and CORM-401/iCORM-401. MEFs were simultaneously treated with [U-13C]-glucose and 50 µM CORM-401/iCORM-401 or medium only (control), for 30, 90 or 240 min. Cells were then lysed and extracts analyzed via IC-MS analysis. Relative exchange rates of uniformly labeled metabolites are shown as mean ± SD (n = 4). Statistical analysis was performed using one-way ANOVA and results are given in .
